Ergothioneine
Homo sapiens, Comparative Toxicogenomics Database, MeSH D004880

Interactions in context:
- Ergothioneine inhibits the reaction [SLC22A4 protein results in increased abundance of Doxorubicin] (PMID 37453608)
